Reaction: H+ + NADPH + O2 + Phytanate <-> H2O + NADP+ + omega-Hydroxyphytanate (SABIO-RK)

Mycobacterium tuberculosis: methyl-branched lipid omega-hydroxylase (EC 1.14.15.14), cyp124 (P9WPP3). Source: Biochemical and structural characterization of CYP124: a methyl-branched lipid omega-hydroxylase from Mycobacterium tuberculosis (PMID 19933331).
  O2 + Phytanate + H+ + NADPH => H2O + omega-Hydroxyphytanate + NADP+